# Dopa-responsive dystonia
KEGG disease H02557
Category: Nervous system disease

Dopa-responsive dystonia (DRD) encompasses a clinically and genetically heterogeneous group of disorders that typically manifest as limb-onset dystonia that fluctuates diurnally and improves with levodopa treatment. DRD usually results from genetic defects in enzymes that are involved in the biosynthesis of dopamine. The most common condition is autosomal dominant GTP cyclohydrolase 1 deficiency (Segawa syndrome). An autosomal recessive form of Segawa syndrome is caused by mutation in the tyrosine hydroxylase gene.

## Genes
  (DYT5a) GCH1 (GTP cyclohydrolase 1)
  (DYT5b) TH (tyrosine hydroxylase)

## Pathways
  Folate biosynthesis (hsa00790)
  Tyrosine metabolism (hsa00350)
  Dopaminergic synapse (hsa04728)

## Networks
  Dopamine and serotonin metabolism (nt06028)
  Neuroactive ligand signaling (nt06544)

## Parent group
  Primary dystonia

## Subgroups
  Segawa syndrome, autosomal dominant (DYT5a)
  Segawa syndrome, autosomal recessive (DYT5b)
  Sepiapterin reductase deficiency

## Classification
  Human diseases in ICD-11 classification > 08 Diseases of the nervous system > Movement disorders > 8A02  Dystonic disorders
  Pathway-based classification of diseases > Amino acid metabolism > nt06028  Dopamine and serotonin metabolism
  Pathway-based classification of diseases > Signal transduction > nt06544  Neuroactive ligand signaling

## Cross-references
  ICD-11: 8A02.11
  MeSH: C538007 C537537
  OMIM: 128230 605407

## References
  Wijemanne S and Jankovic J. Dopa-responsive dystonia--clinical and genetic heterogeneity. Nat Rev Neurol 11:414-24 (2015) doi:10.1038/nrneurol.2015.86
  Segawa M. Autosomal dominant GTP cyclohydrolase I (AD GCH 1) deficiency (Segawa disease, dystonia 5; DYT 5). Chang Gung Med J 32:1-11 (2009) PMID:19292934 [GCH1]
  Ludecke B et al. A point mutation in the tyrosine hydroxylase gene associated with Segawa's syndrome. Hum Genet 95:123-5 (1995) PMID:7814018 [TH]
